L-arabinose degradation via L-ribulose in Shigella flexneri serotype 5b (strain 8401)

Class: Carbohydrate degradation

Sub-pathway: D-xylulose 5-phosphate from L-arabinose (bacterial route)
Step 1 of 3: L-arabinose isomerase, gene araA (SFV_0054), UniProt Q0T8D5, EC 5.3.1.4
  beta-L-arabinopyranose = L-ribulose [RHEA:14821]
  Cofactors: Mn(2+)
  Evidence for the pathway: by sequence model
Step 2 of 3: Ribulokinase, gene araB (SFV_0055), UniProt Q0T8D4, EC 2.7.1.16
  D-ribulose + ATP = D-ribulose 5-phosphate + ADP + H(+) [RHEA:17601]
  L-ribulose + ATP = L-ribulose 5-phosphate + ADP + H(+) [RHEA:22072]
  Evidence for the pathway: by sequence model
